# Cx50
Class: ion channel
Family: Connexins and Pannexins
Genes: human GJA8; mouse Gja8; rat Gja8

Ligands:
Endogenous: Ca2+ (inhibitor, non-selective; human; blocked by raising external Ca2+)
Approved drug: flufenamic acid (inhibitor, non-selective; human)
carbenoxolone (inhibitor, non-selective; human)
octanol (inhibitor, non-selective; human)